Pou1f1 (MGI:MGI:97588)
GO-CAM causal activity model. Organism: Mus musculus.

Annotated activities:
- Pou1f1 has DNA binding [direct assay: PMID 11891224]
- Pou1f1 has DNA-binding transcription activator activity, RNA polymerase II-specific; input Tshb [direct assay: PMID 9305891]
- Pou1f1 has DNA-binding transcription factor activity [direct assay: PMID 11891224]
- Pou1f1 has chromatin binding; input Ghrhr [direct assay: PMID 17015435]
- Pou1f1 has chromatin binding; input Gh; occurs in pituitary gland [direct assay: PMID 17392792]
- Pou1f1 has chromatin binding; input Neurod4 [direct assay: PMID 17015435]
- Pou1f1 has chromatin binding; input Pou1f1 [direct assay: PMID 16678101]
- Pou1f1 acts causally upstream of or within cell fate specification [direct assay: PMID 10367888]
- Pou1f1 acts causally upstream of or within regulation of insulin-like growth factor receptor signaling pathway [mutant phenotype: PMID 7390396]
- Pou1f1 acts causally upstream of or within somatotropin secreting cell development (occurs in adenohypophysis; results in development of somatotropin secreting cell) [mutant phenotype: PMID 17015435]
- Pou1f1 acts causally upstream of or within positive regulation of inositol trisphosphate biosynthetic process [mutant phenotype: PMID 11371619]
- Pou1f1 acts causally upstream of or within negative regulation of transcription by RNA polymerase II [sequence orthology: GO_REF:0000008]
- Pou1f1 acts causally upstream of or within positive regulation of DNA-templated transcription [direct assay: PMID 11891224]
- Pou1f1 acts causally upstream of or within positive regulation of transcription by RNA polymerase II (input Tshb) [genetic interaction: PMID 9305891]
- Pou1f1 acts causally upstream of or within determination of adult lifespan [mutant phenotype: PMID 11371619]
- Pou1f1 acts causally upstream of or within somatotropin secreting cell differentiation (occurs in adenohypophysis pars anterior; results in acquisition of features of somatotropin secreting cell) [mutant phenotype: PMID 1334535]
- Pou1f1 acts causally upstream of or within positive regulation of multicellular organism growth [mutant phenotype: PMID 7390396]
- Pou1f1 acts causally upstream of or within positive regulation of transcription by RNA polymerase II [genetic interaction: PMID 10431247]
- Pou1f1 acts causally upstream of or within pituitary gland development (results in development of pituitary gland) [mutant phenotype: PMID 16556738]
- Pou1f1 acts causally upstream of or within positive regulation of cell population proliferation [mutant phenotype: PMID 16556738]
- Pou1f1 acts causally upstream of or within B cell differentiation (occurs in bone marrow; results in acquisition of features of B cell) [mutant phenotype: PMID 9300691]
- Pou1f1 acts causally upstream of or within positive regulation of transcription by RNA polymerase II (input Ghrhr) [direct assay: PMID 8391647]
- Pou1f1 has protein binding [physical interaction: PMID 11891224]
- Pou1f1 has protein binding; input Nr1i2 [physical interaction: PMID 11891224]
- Pou1f1 has protein binding; input Gata2 [physical interaction: PMID 10367888]
- Pou1f1 has protein binding; input Nr1i3 [physical interaction: PMID 11891224]
- Pou1f1 has sequence-specific DNA binding [direct assay: PMID 7902581]
Other statements:
- Pou1f1 (located in nucleus) [direct assay: PMID 12651892]
- Pou1f1 (part of transcription regulator complex) [curator inference: PMID 11891224]